Organisms with evidence: Saccharomyces cerevisiae, Escherichia coli str. K-12 substr. MG1655, Apis mellifera, Homo sapiens
Source: MetaCyc

Steps:
1. α,α-trehalose + H2O => β-D-glucopyranose + α-D-glucopyranose (EC 3.2.1.28)
   enzyme: trehalase [Saccharomyces cerevisiae], encoded by NTH1 (YDR001C); inhibited by p-hydroxymercuribenzoate, EGTA, Hg2+, EDTA
   enzyme: trehalase [Escherichia coli], encoded by treA (b1197); inhibited by casuarine; located in periplasm (sensu Gram-negative Bacteria)
   enzyme: trehalase [Apis mellifera], encoded by LOC410795 (A8J4S9); inhibited by ammonium, K+, Na+, diethylpyrocarbonate, N,N,N',N'-tetramethylethylenediamine, 1-ethyl-3-(3-dimethylaminopropyl)-carbodiimide
   enzyme: trehalase [Saccharomyces cerevisiae], encoded by NTH2 (YBR001C), ATH1 (YPR026W)
   enzyme: trehalase [Escherichia coli], encoded by treF (b3519); located in cytosol
2. α-D-glucopyranose <=> β-D-glucopyranose (EC 5.1.3.3; spontaneous)
   enzyme: aldose 1-epimerase [Homo sapiens], encoded by GALM (BLOCK25)

Genes (7): NTH1, treA, LOC410795, NTH2, treF, ATH1, GALM

This is the pathway trehalose degradation VI (periplasmic)

Identifier: PWY0-1466
Pathway class: Trehalose Degradation
Expected taxonomic range: Fungi; Bacteria
